Neurofascin interactions

Organism: Homo sapiens
Source: Reactome R-HSA-447043

Parent pathway: L1CAM interactions

Neurofascin is an L1 family immunoglobulin cell adhesion molecule involved in axon subcellular targeting and synapse formation during neural development. There are a range of different isoforms identified in Neurofascin of which two of them are well studied the 186kDa commonly referred to as neuronal form and is present in node of Ranvier neurons and the 155kDa form known as a glial form present in schwann cells.
Neurofascin colocalizes with NrCAM and ankyrinG at the nodes of Ranvier. Neurofascin participates in transheterophilic adhesion with NrCAM and stimulates neurite outgrowth in chicken tectal neurons. The last few amino acids of neurofascin form the PDZ class I binding motif (SLA) and through these last few amino acids it associates with syntenin-1.
Evidence (PubMed): 10662501, 19356150

Steps, following the curated links (steps without a link are placed after those that make their inputs):

Step 1: Phosphorylation of Neurofascin
The highly conserved FIGQY motif in the cytoplasmic domain of neurofascin is phosphorylated by tyrosine kinases in response to external signals. Phosphorylation of the tyrosine in the FIGQY motif inhibits ankyrin binding.
Inputs: ATP [cytosol] + Trans neurofascin dimer:ankyrin-G [plasma membrane]
Outputs: ANK1 [cytosol] + ADP [cytosol] + NFASC:pNFASC [plasma membrane]
Catalysed by: unidentified protein tyrosine kinase [cytosol], protein tyrosine kinase activity (EC 2.7.10.2)
Where:
  Trans neurofascin dimer:ankyrin-G = complex of Neurofascin:Ankyrin-G complex, NFASC
  Neurofascin:Ankyrin-G complex = complex of ANK1, NFASC
  NFASC:pNFASC = complex of p-Y1319-NFASC, NFASC
  p-Y1319-NFASC: with O4'-phospho-L-tyrosine at 1319

Step 2: Neurofascin binds Ankyrin-G
The cytoplasmic domains of neurofascin contains a highly conserved sequence (F1315IGQY) that binds ankyrin. The membrane binding domain of ankyrin has two distinct binding sites for neurofascin and is proposed to form lateral complexes between ion channels and cell adhesion molecules as well as to couple these proteins to the spectrin based membrane skeleton.
Inputs: ANK1 [cytosol] + NFASC [plasma membrane]
Outputs: Neurofascin:Ankyrin-G complex [plasma membrane]
Evidence (PubMed): 9804856
Leads to: step 3

Step 3: Trans-homodimerization of Neurofascin
Interaction with ankyrins mediates the lateral oligomerization of neurofascin and this lateral oligomerization enhances its homophilic trans-adhesion.
Inputs: Neurofascin:Ankyrin-G complex + NFASC
Outputs: Trans neurofascin dimer:ankyrin-G
Compartment: plasma membrane
Evidence (PubMed): 9371782, 9804856

Step 4: Doublecortin binds phosphorylated neurofascin
Doublecortin is a microtubule associated protein expressed in neurons. Mutated doublecortin has been linked to the neuronal migration disorder X linked subcortical laminar heterotopia (double cortex)/lissencephaly. It binds neurofascin when the FIGQY motif of the latter protein is phosphorylated.
Inputs: DCX [cytosol] + NFASC:pNFASC [plasma membrane]
Outputs: pNFASC:Doublecortin [plasma membrane]
Where:
  pNFASC:Doublecortin = complex of DCX, NFASC:pNFASC
Evidence (PubMed): 12223548

Step 5: Neurofascin and NrCAM heterodimerization
Neurofascin and NrCAM proteins undergo heterophilic interaction with one another with their extracellular Ig like domains and promote axon outgrowth.
Inputs: NrCAM + NFASC
Outputs: NFASC:NRCAM
Compartment: plasma membrane
Where:
  NFASC:NRCAM = complex of NrCAM, NFASC
Evidence (PubMed): 8922386

Step 6: Neurofascin interacts with syntenin-1
Syntenin-1 is an intracellular binding partner of neurofascin. Syntenin-1 contains two PDZ domains; the second one is a binding site for the COOH terminus of neurofascin.
Inputs: NFASC [plasma membrane] + SDCBP [cytosol]
Outputs: Neurofascin:Syntenin-1 complex [plasma membrane]
Where:
  Neurofascin:Syntenin-1 complex = complex of NFASC, SDCBP
Evidence (PubMed): 11152476

Step 7: Neurofascin binds contactin-1:CASPR complex
Neurofascin, expressed at the paranodal loop might be the glial receptor for the paranodin/Caspr-contactin complex. Neurofascin-Caspr-contactin complex forms the core structure of paranodal junctions.
Inputs: Contactin1:CASPR complex + NFASC
Outputs: Neurofascin:CNTN1:CASPR complex
Compartment: plasma membrane
Where:
  Contactin1:CASPR complex = complex of CNTNAP1, CNTN1
  Neurofascin:CNTN1:CASPR complex = complex of Contactin1:CASPR complex, NFASC
Evidence (PubMed): 11839274

Genes (7): ANK1, CNTN1, CNTNAP1, DCX, NFASC, NRCAM, SDCBP